EC 4.2.2.8: heparin-sulfate lyase (BRENDA) (part 1 of 2)
MetaCyc pathways: heparan sulfate degradation

Protein:
- Flavobacteriia, Pedobacter heparinus, Rattus norvegicus, Homo sapiens [Hovingh 1970, Nader 1987, Prinz 1980, Nader H.B.; Porcionatto M.A.; Tersariol 1990, Desai 1993, Linhardt 1990, Yamada 1994, Suhahara 1994, Graham 1995, Brickman 1994, Pojasek 2000, Chai 2004, Wei 2005, Rops 2007, Babu 2010, Raman 2010, Carnachan 2016, Gu 2017]
- formerly Flavobacterium heparinum; Pedobacter heparinus [Chen 2011]
- BT_4657 (Q89YS4); Bacteroides thetaiotaomicron, Bacteroides thetaiotaomicron DSM 2079 [Ulaganathan 2017]
- hepC (C7EXL6); Bacteroides stercoris, Bacteroides stercoris HJ-15 [Hyun 2010]
- hepC (Q59289); Pedobacter heparinus, Pedobacter heparinus DSM 2366 [Hashimoto 2014, Gu 2018]
- hepC (Q89YR9); Bacteroides thetaiotaomicron, Bacteroides thetaiotaomicron DSM 2079 [Dong 2012]
- Q05819; Pedobacter heparinus [Hu 2017]

Reaction and mechanism:
- [GlcAbeta(1-4)GlcNbeta(1-4)]n = [GlcAbeta(1-4)GlcNbeta(1-4)]n-1 + 2-amino-2-deoxy-4-O-alpha-L-threo-hex-4-enopyranuronosyl-beta-D-glucopyranose (His295 and His510 are essential for catalytic activity); Pedobacter heparinus [Pojasek 2000]

Natural substrates and products:
- heparan sulfate -> ?; Pedobacter heparinus, Rattus norvegicus [Nader 1987, Prinz 1980, Nader H.B.; Porcionatto M.A.; Tersariol 1990, Desai 1993, Linhardt 1990]

Substrates and products:
- cleavage/degradation of heparin forming unsaturated uronic acid; Pedobacter heparinus [Chen 2011]
- the enzyme is capable of tolerating heparin sulfate trimers containing single GlcNH2, GlcNAc6S or GlcNS6S residues, but is more than 20 times less reactive towards the secondary cleavage sites compared with the counterpart primary substrates. Hep III hydrolyzes the iduronic acid containing glyosidic linkage (GlcNS-IdoA) at similar catalytic efficiency to GlcNS-GlcA, but has a slight preference toward GlcNS-GlcA linkage over GlcNS-IdoA at the beginning of catalytic reaction; Pedobacter heparinus [Hu 2017]
- the susceptibility of the oligosaccharide substrates to the enzymatic digestion is size-dependent. Hep III has a preference for cleavage of the internal glycosidic linkages over those near to nonreducing/reducing ends . Hep III hydrolyzes the IdoA-containing glyosidic linkage (GlcNS-IdoA) at similar catalytic efficiency to GlcNS-GlcA, but has a slight preference toward GlcNS-GlcA linkage over GlcNS-IdoA at the beginning of catalytic reaction. The IdoA2S residue significantly decreases the reactivity of Hep III towards its adjacent GlcNS-GlcA at reducing end of heparan sulfate oligosaccharides, but shows no obvious influence on its nearby cleavage site at the nonreducing end; Pedobacter heparinus [Hu 2017]
- 4-nitrophenyl beta-D-GlcA-(1->4)-alpha-D-GlcN-(1->4)-beta-D-GlcA -> 4-nitrophenyl 4-deoxy-alpha-L-threo-hex-4-enopyranosiduronic acid + beta-D-GlcA-(1->4)-alpha-D-GlcN; Pedobacter heparinus [Hu 2017]
- 4-nitrophenyl beta-D-GlcA-(1->4)-alpha-D-GlcNAc-(1->4)-beta-D-GlcA -> 4-nitrophenyl 4-deoxy-alpha-L-threo-hex-4-enopyranosiduronic acid + beta-D-GlcA-(1->4)-alpha-D-GlcNAc; Pedobacter heparinus [Hu 2017]
- 4-nitrophenyl beta-D-GlcA-(1->4)-alpha-D-GlcNAc-(1->4)-beta-D-GlcA -> 4-nitrophenyl 4-deoxy-alpha-L-threo-hex-4-enopyranosiduronic acid + beta-D-GlcA-(1->4)-alpha-D-GlcNAc (about 15fold higher catalytic efficiency than with 4-nitrophenyl beta-D-GlcA-(1->4)-alpha-D-GlcNS-(1->4)-beta-D-GlcA); Pedobacter heparinus [Hu 2017]
- 4-nitrophenyl beta-D-GlcA-(1->4)-alpha-D-GlcNAc6S-(1->4)-beta-D-GlcA -> 4-nitrophenyl 4-deoxy-alpha-L-threo-hex-4-enopyranosiduronic acid + beta-D-GlcA-(1->4)-alpha-D-GlcNAc6S; Pedobacter heparinus [Hu 2017]
- 4-nitrophenyl beta-D-GlcA-(1->4)-alpha-D-GlcNS-(1->4)-beta-D-GlcA -> 4-nitrophenyl 4-deoxy-alpha-L-threo-hex-4-enopyranosiduronic acid + beta-D-GlcA-(1->4)-alpha-D-GlcNS; Pedobacter heparinus [Hu 2017]
- 4-nitrophenyl beta-D-GlcA-(1->4)-alpha-D-GlcNS6S-(1->4)-beta-D-GlcA -> 4-nitrophenyl 4-deoxy-alpha-L-threo-hex-4-enopyranosiduronic acid + beta-D-GlcA-(1->4)-alpha-D-GlcNS6S; Pedobacter heparinus [Hu 2017]
- 4-nitrophenyl beta-D-GlcA-(1->4>)-alpha-D-GlcNS-(1->4)-beta-IdoA2S-(1->4)-alpha-D-GlcNS-(1->4)-beta-D-GlcA -> 4-nitrophenyl 4-deoxy-alpha-L-threo-hex-4-enopyranosiduronic acid + beta-D-GlcA-(1->4>)-alpha-D-GlcNS-(1->4)-beta-IdoA2S-(1->4)-alpha-D-GlcNS; Pedobacter heparinus [Hu 2017]
- beta-D-glucopyranosyluronic acid -> ? (major requirement for enzyme action is reduced sulfation, cannot cleave linkages containing unsulfated GalAP residues); Pedobacter heparinus [Desai 1993]
- chemically modified heparins -> ?; Pedobacter heparinus [Desai 1993]
- desulfated N-sulfated heparosan -> desulfated N-sulfated heparosan disaccharide; Bacteroides thetaiotaomicron, Bacteroides thetaiotaomicron DSM 2079 [Ulaganathan 2017]
- heparan sulfate -> ?; Pedobacter heparinus [Pojasek 2000]
- heparan sulfate -> heparan disaccharide; Pedobacter heparinus, Bacteroides thetaiotaomicron, Bacteroides thetaiotaomicron DSM 2079 [Carnachan 2016, Ulaganathan 2017]
- heparan sulfate -> n alpha-deltaUA-glcNAc (product: major product); Bacteroides stercoris, Bacteroides stercoris HJ-15 [Hyun 2010]
- heparan sulfate -> non-sulfated di- and tetrasaccharides with terminal 4-deoxy-alpha-D-gluc-4-enuronosyl groups at their non-reducing ends + SO42-; Pedobacter heparinus, Rattus norvegicus [Nader 1987, Prinz 1980, Nader H.B.; Porcionatto M.A.; Tersariol 1990, Desai 1993, Linhardt 1990]
- heparan sulfate -> unsaturated heparan disaccharide; Pedobacter heparinus [Gu 2017]
- heparin -> ?; Bacteroides stercoris, Bacteroides stercoris HJ-15 [Hyun 2010]
- heparin -> heparin disaccharide; Bacteroides thetaiotaomicron, Bacteroides thetaiotaomicron DSM 2079 [Ulaganathan 2017]
- heparin -> unsaturated heparin disaccharide + ?; Pedobacter heparinus [Gu 2017]
- heparitin sulfates -> ? (and related compounds); Flavobacteriia [Hovingh 1970]
- heparosan -> heparosan disaccharide; Bacteroides thetaiotaomicron, Bacteroides thetaiotaomicron DSM 2079 [Ulaganathan 2017]
- heparosan polysaccharide -> heparosan oligosaccharide; Pedobacter heparinus [Babu 2010]
- hyaluronate -> unsaturated hyaluronate disaccharide (no substrate of wild-type, but substrate of mutant K130C. Reaction of EC 4.2.2.1); Pedobacter heparinus [Gu 2017]
- hyaluronic acid -> ?; Bacteroides stercoris, Bacteroides stercoris HJ-15 [Hyun 2010]
- IdoA2S-containing sulfated heparan hexasaccharide -> ?; Pedobacter heparinus [Hu 2017]
- IdoA2S-containing sulfated heparan pentasaccharide -> ?; Pedobacter heparinus [Hu 2017]
- N,6-sulfated glucosaminido-alpha-1,4-glucuronic acid oligosaccharide -> N-sulfated glucosaminido-alpha-1,4-glucuronic acid oligosaccharide + 6-sulfated glucosaminido-alpha-1,4-glucuronic acid oligosaccharide + SO42- (heparitinase II; product: heparitinase II); Pedobacter heparinus [Nader H.B.; Porcionatto M.A.; Tersariol 1990]
- N-acetylated heparan-sulfate -> N-acetylated disaccharides (heparitinase I; product: hepartitinase I); Pedobacter heparinus [Nader H.B.; Porcionatto M.A.; Tersariol 1990]
- N-acetylated heparan-sulfate -> N-sulfated disaccharides (heparitinase I; product: hepartitinase I); Pedobacter heparinus [Nader H.B.; Porcionatto M.A.; Tersariol 1990]
- N-desulfated, N-acetylated heparin -> N-desulfated, N-acetylated heparin disaccharide; Bacteroides thetaiotaomicron, Bacteroides thetaiotaomicron DSM 2079 [Ulaganathan 2017]
- N-sulfated heparan pentasaccharide -> ?; Pedobacter heparinus [Hu 2017]
- N-sulfoheparosan -> N-sulfoheüparosan disaccharide; Bacteroides thetaiotaomicron [Ulaganathan 2017]
- partially de-N-acetylated polysaccharide of Escherichia coli K5 strain -> (DELTA4,5-unsaturated hexuronic acid)-(N-unsubstituted glucosamine)-(hexuronic acid)-(N-acetylglucosamine) (the polysaccharide consists of the repeating linear sequence -4GlcAbeta1-4GlcNAcalpha1-. Under controlled conditions for partial digestion, lyase III does not act at the GlcN-GlcA linkage, whereas GlcNAc-GlcA is cleaved. Under forced conditions for exhaustive digestion, the GlcN-GlcA linkage is only partially cleaved); Pedobacter heparinus [Chai 2004]
- partially de-N-sulfated forms of heparin -> (DELTA4,5-unsaturated hexuronic acid)-(N-unsubstituted glucosamine) (heparinase III); Pedobacter heparinus [Wei 2005]
- unsulfated alpha-L-idopyranosyluronic acid -> ? (major requirement for enzyme action is reduced sulfation, cannot cleave linkages containing unsulfated GalAP residues); Pedobacter heparinus [Desai 1993]

Metals and ions:
- optimal condition: 350 mM NaCl; Bacteroides stercoris [Hyun 2010]
- Ba2+ (1 mM: 109% activity); Bacteroides stercoris [Hyun 2010]
- Ca2+ (1 mM: 110% activity); Bacteroides stercoris [Hyun 2010]
- Ca2+ (activates); Pedobacter heparinus [Chen 2011]
- Cd2+ (0.01 mM, stimulates); Flavobacteriia [Hovingh 1970]
- Cu2+ (0.01 mM, stimulates); Flavobacteriia [Hovingh 1970]
- Hg2+ (0.01 mM, stimulates); Flavobacteriia [Hovingh 1970]

Inhibitors (-):
- alpha-lactose; Pedobacter heparinus [Chen 2011]
- Ca2+; Pedobacter heparinus [Chen 2011]
- Cd2+ (1 mM); Flavobacteriia [Hovingh 1970]
- Cu2+ (1 mM); Flavobacteriia [Hovingh 1970]
- Cu2+ (1 mM: 0% activity); Bacteroides stercoris [Hyun 2010]
- Dextran; Pedobacter heparinus [Chen 2011]
- diethyl dicarbonate (inactivation, 80% reversible by hydroxylamine within 6 h, mapping of modified histidine residues); Pedobacter heparinus [Pojasek 2000]
- DTT (suppresses the dimerization); Pedobacter heparinus [Chen 2011]
- glycerol; Pedobacter heparinus [Chen 2011]
- Hg2+ (1 mM); Flavobacteriia [Hovingh 1970]
- LG1PS (50% inhibition at 470 æM); Homo sapiens [Graham 1995]
- N-acetylheparin; Flavobacteriia [Hovingh 1970]
- Pb2+ (1 mM: 0% activity); Bacteroides stercoris [Hyun 2010]
- PEG 20000; Pedobacter heparinus [Chen 2011]
- PEG 8000; Pedobacter heparinus [Chen 2011]
- sucrose; Pedobacter heparinus [Chen 2011]
- suramin (50% inhibition at 350 æM); Homo sapiens [Graham 1995]
- trehalose; Pedobacter heparinus [Chen 2011]
- Triton X-100; Pedobacter heparinus [Chen 2011]
- Tween 80; Pedobacter heparinus [Chen 2011]
- Zn2+ (1 mM); Flavobacteriia [Hovingh 1970]
- Zn2+ (1 mM: 0% activity); Bacteroides stercoris [Hyun 2010]

Ki:
- inactivation kinetics; Pedobacter heparinus [Pojasek 2000]

KM:
- kinetic modeling based on inactivation data, overview; Pedobacter heparinus [Chen 2011]
- 0.009 mM for heparan sulfate (mutant H110A, pH 7.6, 35°C); Pedobacter heparinus [Pojasek 2000]
- 0.016 mM for heparan sulfate (mutant H241A, pH 7.6, 35°C); Pedobacter heparinus [Pojasek 2000]
- 0.058 mM for heparan sulfate (mutant H152A, pH 7.6, 35°C); Pedobacter heparinus [Pojasek 2000]
- 0.059 mM for heparan sulfate (mutant H424A, pH 7.6, 35°C); Pedobacter heparinus [Pojasek 2000]
- 0.071 mM for heparan sulfate (mutant H469A, pH 7.6, 35°C); Pedobacter heparinus [Pojasek 2000]
- 0.075 mM for heparan sulfate (mutant H234A, pH 7.6, 35°C); Pedobacter heparinus [Pojasek 2000]
- 0.08 mM for heparan sulfate (recombinant wild-type enzyme and mutant H225A, pH 7.6, 35°C); Pedobacter heparinus [Pojasek 2000]
- 0.08 mM for heparan sulfate (wild-type, pH not specified in the publication, temperature not specified in the publication); Pedobacter heparinus [Gu 2017]
- 0.092 mM for heparan sulfate (mutant H539A, pH 7.6, 35°C); Pedobacter heparinus [Pojasek 2000]
- 0.093 mM for heparan sulfate (mutant K130C, pH not specified in the publication, temperature not specified in the publication); Pedobacter heparinus [Gu 2017]
- 0.098 mM for heparan sulfate (mutant H36A, pH 7.6, 35°C); Pedobacter heparinus [Pojasek 2000]
- 0.143 mM for heparan sulfate (native wild-type enzyme, pH 7.6, 35°C); Pedobacter heparinus [Pojasek 2000]
- 0.191 mM for heparan sulfate (mutant H139A, pH 7.6, 35°C); Pedobacter heparinus [Pojasek 2000]
- 0.326 mM for heparin (wild-type, pH not specified in the publication, temperature not specified in the publication); Pedobacter heparinus [Gu 2017]
- 0.344 mM for heparin (mutant K130C, pH not specified in the publication, temperature not specified in the publication); Pedobacter heparinus [Gu 2017]
- 0.438 mM for hyaluronate (mutant K130C, pH not specified in the publication, temperature not specified in the publication); Pedobacter heparinus [Gu 2017]
- 0.593 mM for heparan sulfate (pH 7.5, 23°C); Bacteroides thetaiotaomicron [Ulaganathan 2017]
- for heparan sulfate (0.08808 mg/ml); Bacteroides stercoris [Hyun 2010]
- for heparin (0.42275 mg/ml); Bacteroides stercoris [Hyun 2010]

kcat:
- 1.3 s-1 for hyaluronate (mutant K130C, pH not specified in the publication, temperature not specified in the publication); Pedobacter heparinus [Gu 2017]
- 1.6 s-1 for heparin (mutant K130C, pH not specified in the publication, temperature not specified in the publication); Pedobacter heparinus [Gu 2017]
- 1.9 s-1 for heparin (wild-type, pH not specified in the publication, temperature not specified in the publication); Pedobacter heparinus [Gu 2017]
- 100 s-1 for heparan sulfate (mutant H469A, pH 7.6, 35°C); Pedobacter heparinus [Pojasek 2000]
- 132 s-1 for heparan sulfate (mutant H539A, pH 7.6, 35°C); Pedobacter heparinus [Pojasek 2000]
- 22 s-1 for heparan sulfate (mutant H225A, pH 7.6, 35°C); Pedobacter heparinus [Pojasek 2000]
- 23 s-1 for heparan sulfate (mutant H234A, pH 7.6, 35°C); Pedobacter heparinus [Pojasek 2000]
- 24 s-1 for heparan sulfate (mutant H424A, pH 7.6, 35°C); Pedobacter heparinus [Pojasek 2000]
- 37 s-1 for heparan sulfate (mutant H110A, pH 7.6, 35°C); Pedobacter heparinus [Pojasek 2000]
- 5 s-1 for heparan sulfate (mutant H241A, pH 7.6, 35°C); Pedobacter heparinus [Pojasek 2000]
- 56 s-1 for heparan sulfate (mutant K130C, pH not specified in the publication, temperature not specified in the publication); Pedobacter heparinus [Gu 2017]
- 68 s-1 for heparan sulfate (mutant H139A, pH 7.6, 35°C); Pedobacter heparinus [Pojasek 2000]
- 68 s-1 for heparan sulfate (wild-type, pH not specified in the publication, temperature not specified in the publication); Pedobacter heparinus [Gu 2017]
- 78 s-1 for heparan sulfate (recombinant wild-type enzyme, pH 7.6, 35°C); Pedobacter heparinus [Pojasek 2000]
- 83 s-1 for heparan sulfate (mutant H152A, pH 7.6, 35°C); Pedobacter heparinus [Pojasek 2000]
- 86 s-1 for heparan sulfate (mutant H36A, pH 7.6, 35°C); Pedobacter heparinus [Pojasek 2000]
- 94 s-1 for heparan sulfate (native wild-type enzyme, pH 7.6, 35°C); Pedobacter heparinus [Pojasek 2000]

Specific activity:
- no activity with acharan sulfate, chondroitin sulfate A, and chondroitin sulfate C; Bacteroides stercoris [Hyun 2010]
- 1.7 µmol/min/mg (hyaluronic acid as substrate); Bacteroides stercoris [Hyun 2010]
- 149 µmol/min/mg (purified recombinant HepI, pH 7.5, 30°C); Pedobacter heparinus [Chen 2011]
- 21.46 µmol/min/mg (heparin as substrate); Bacteroides stercoris [Hyun 2010]
- 32.3 µmol/min/mg (heparan sulfate (porcine intestine) as substrate); Bacteroides stercoris [Hyun 2010]
- 51.81 µmol/min/mg (heparan sulfate (bovine kidney) as substrate); Bacteroides stercoris [Hyun 2010]

Function:
- intermolecular disulfide bond formation in HepI important for catalysis, overview; Pedobacter heparinus [Chen 2011]
- physiological function (differential effects of heparitinase I and heparitinase III, EC 4.2.2.7, on endothelial tube formation. The enzymes inhibit tube formation and reduce tumor-derived neovascularization in vivo by reducing bFGF binding and subsequent signaling, HepIII has a stronger effect than Hep I. Heparitinases, isolated from Flavobacterium heparinum, cleave heparan sulfate chains at defined locations, Hep I cleaves heparin sulfate chains containing glucuronic acid residues adjacent to glucosamine residues containing either N-acetyl or N-sulfate groups. Hep I generates fragments that retain their growth factor binding capability and therefore still potentiate tube formation); Pedobacter heparinus [Raman 2010]

Source tissue:
- propagated in bovine lung microvascular endothelial cells; Pedobacter heparinus [Raman 2010]
- hepatocyte; Rattus norvegicus [Prinz 1980]
- platelet; Homo sapiens [Graham 1995]

Variants:
- C297S (site-directed mutagenesis, the mutant suppresses the dimerization and shows 70% reduced activity compared to the wild-type enzyme); Pedobacter heparinus [Chen 2011]
- C352A (87% wild-type activity (heparan sulfate), 72% wild-type activity (heparin)); Bacteroides stercoris [Hyun 2010]
- C474A (32% wild-type activity (heparan sulfate), below 10% wild-type activity (heparin)); Bacteroides stercoris [Hyun 2010]
- C577A (98% wild-type activity (heparan sulfate), 72% wild-type activity (heparin)); Bacteroides stercoris [Hyun 2010]
- C624A (24% wild-type activity (heparan sulfate), below 10% wild-type activity (heparin)); Bacteroides stercoris [Hyun 2010]
- E237A (40.8% of wild-type activitiy); Pedobacter heparinus [Hashimoto 2014]
- F423A (42.4% of wild-type activitiy); Pedobacter heparinus [Hashimoto 2014]
- G112C (loss of activity); Pedobacter heparinus [Gu 2017]
- H105A (PCR overlap extension site-directed mutagenesis, very low expression level, no measurement of activity possible, reduced expression level); Pedobacter heparinus [Pojasek 2000]
- H110A (PCR overlap extension site-directed mutagenesis, reduced kcat, highly reduced Km compared to both recombinant and native wild-type enzymes, reduced expression level); Pedobacter heparinus [Pojasek 2000]
- H139A (PCR overlap extension site-directed mutagenesis, reduced kcat and increased Km compared to both recombinant and native wild-type enzymes, reduced expression level); Pedobacter heparinus [Pojasek 2000]
- H152A (PCR overlap extension site-directed mutagenesis, reduced Km and a kcat value between the recombinant and the native wild-type enzyme); Pedobacter heparinus [Pojasek 2000]
- H225A (PCR overlap extension site-directed mutagenesis, Km is the same as for the recombinant wild-type, reduced kcat); Pedobacter heparinus [Pojasek 2000]
- H234A (PCR overlap extension site-directed mutagenesis, Km is similar to the recombinant wild-type, reduced kcat); Pedobacter heparinus [Pojasek 2000]
- H241A (29.7% of wild-type activitiy); Pedobacter heparinus [Hashimoto 2014]
- H241A (PCR overlap extension site-directed mutagenesis, highly reduced kcat, highly reduced Km compared to both recombinant and native wild-type enzymes); Pedobacter heparinus [Pojasek 2000]
- H295A (PCR overlap extension site-directed mutagenesis, inactive mutant); Pedobacter heparinus [Pojasek 2000]
- H36A (PCR overlap extension site-directed mutagenesis, reduced Km and a kcat value between the recombinant and the native wild-type enzyme); Pedobacter heparinus [Pojasek 2000]
- H424A (0.3% of wild-type activitiy); Pedobacter heparinus [Hashimoto 2014]
- H424A (PCR overlap extension site-directed mutagenesis, reduced Km and kcat); Pedobacter heparinus [Pojasek 2000]
- H431A (complete loss of activity); Bacteroides thetaiotaomicron [Ulaganathan 2017]
- H469A (PCR overlap extension site-directed mutagenesis, reduced Km and increased kcat compared to both recombinant and native wild-type enzymes); Pedobacter heparinus [Pojasek 2000]
- H510A (PCR overlap extension site-directed mutagenesis, inactive mutant); Pedobacter heparinus [Pojasek 2000]
- H539A (PCR overlap extension site-directed mutagenesis, Km between the recombinant and the native wild-type enzyme, kcat is increased compared to both wild-type enzymes); Pedobacter heparinus [Pojasek 2000]
- I29V/L657S (42.7% of wild-type activitiy); Pedobacter heparinus [Hashimoto 2014]
- K130C (mutant is able to degrade hyaluronic acid without affecting its native activity toward heparin and heparan sulfate, due to dimerization through a disulfide bond to expand the substrate binding pocket); Pedobacter heparinus [Gu 2017]
- N240A (3.1% of wild-type activitiy); Pedobacter heparinus [Hashimoto 2014]
- N247A (complete loss of activity); Bacteroides thetaiotaomicron [Ulaganathan 2017]
- Q238A (88.5% of wild-type activitiy); Pedobacter heparinus [Hashimoto 2014]
- Q89C (loss of activity); Pedobacter heparinus [Gu 2017]
- W350A (27.7% of wild-type activitiy); Pedobacter heparinus [Hashimoto 2014]
- Y294F (2.8% of wild-type activitiy); Pedobacter heparinus [Hashimoto 2014]
- Y301F (complete loss of activity); Bacteroides thetaiotaomicron [Ulaganathan 2017]
- Y450F (5.6% of wild-type activitiy); Pedobacter heparinus [Hashimoto 2014]
- Y590 (7.7% of wild-type activitiy); Pedobacter heparinus [Hashimoto 2014]

Subunits:
- three-dimensional model structure, modelling based on the known crystal structure of Bacteroides thetaiotaomicron HepI, overview; Pedobacter heparinus [Chen 2011]
- x * 74930, calculated for mature protein; Bacteroides stercoris [Hyun 2010]

Molecular weight:
- 130000 Da (dynamic light scattering, mutant K130C); Pedobacter heparinus [Gu 2017]
- 133900 Da (gel fitlration, mutant K130C); Pedobacter heparinus [Gu 2017]
- 74930 Da (x * 74930, calculated for mature protein); Bacteroides stercoris [Hyun 2010]

pH optimum:
- 5.5 (activity higher at 5.5 than at 4.5); Rattus norvegicus [Prinz 1980]
- 6.6; Bacteroides stercoris [Hyun 2010]
- 6.8; Flavobacteriia [Hovingh 1970]
- 7; Pedobacter heparinus [Nader H.B.; Porcionatto M.A.; Tersariol 1990, Linhardt 1990, Suhahara 1994]
- 7.5 (assay at); Pedobacter heparinus [Chen 2011]
- 7.6 (assay at); Pedobacter heparinus [Pojasek 2000]

pH range:
- 6-8; Bacteroides stercoris [Hyun 2010]

Temperature optimum:
- 30 °C; Pedobacter heparinus [Chen 2011]
- 35 °C (assay at); Pedobacter heparinus [Pojasek 2000]
- 42 °C; Flavobacteriia [Hovingh 1970]
- 43; Pedobacter heparinus [Yamada 1994]
- 43 °C; Pedobacter heparinus [Desai 1993, Linhardt 1990, Suhahara 1994]
- 45 °C; Bacteroides stercoris [Hyun 2010]

Temperature range:
- 22-52 °C; Flavobacteriia [Hovingh 1970]
- 42-48 °C (activity above 90%); Bacteroides stercoris [Hyun 2010]

pI:
- 8.65 (calculated for mature protein); Bacteroides stercoris [Hyun 2010]

Thermal stability:
- about 20% activity after 1 h at 45°C; Bacteroides stercoris [Hyun 2010]
- the inactivation shows strong concentration dependence. Acceleration of the inactivation with the increase of enzyme concentration implies multi-molecular interactions in the thermal inactivation. Strong reversibility of the unfolding of MBP-HepI, overview; Pedobacter heparinus [Chen 2011]
- 30 °C (purified recombinant enzyme, half-life is 160 min); Pedobacter heparinus [Chen 2011]
- 39.4 °C (melting temperature, presence of 1 mM heparin tetrasaccharide); Pedobacter heparinus [Hashimoto 2014]
- 40.5 °C (melting temperature, presence of 0.1 mM heparin tetrasaccharide); Pedobacter heparinus [Hashimoto 2014]
- 43.9 °C (melting temperature, presence of 0.1 mM heparin disaccharide); Pedobacter heparinus [Hashimoto 2014]
- 44.3 °C (melting temperature, presence of 0.1 mM N-acetyl glucosamine); Pedobacter heparinus [Hashimoto 2014]
- 45.2 °C (melting temperature, presence of 0.1 mM gellan tetrasaccharide); Pedobacter heparinus [Hashimoto 2014]
- 45.44 °C (melting temperature); Pedobacter heparinus [Hashimoto 2014]
- 70 °C (purified recombinant enzyme, loss of 97% activity within 1 min); Pedobacter heparinus [Chen 2011]

Stability:
- after freeze-thawing, 97% of maximal activity remains; Pedobacter heparinus [Chen 2011]

Storage:
- 4°C, for at least 2 months; Flavobacteriia [Hovingh 1970]
- 4°C, purified recombinant MBP-HEPI, 1 week, 95% remaining activity; Pedobacter heparinus [Chen 2011]

Crystal structure:
- isoform Hep III, to 2.2 A resolution. The enzyme comprises an N-terminal alpha/alpha-barrel domain and a C-terminal antiparallel beta-sheet domain as its basic scaffold. Isoform Hep III exhibits an open form compared with the closed form of Hep II. An active site of Hep III is located in the deep cleft at the interface between its two domains; Pedobacter heparinus [Hashimoto 2014]
- isoform HepIII, to 1.6 A resolution. The overall architecture of HepIII belongs to the (alpha/alpha)5 toroid subclass with an N-terminal toroid-like domain and a C-terminal beta-sandwich domain. An elimination mechanism is suggested whereby Asn260 and His464 neutralize the carboxylic group, whereas Tyr314 serves both as a general base in C-5 proton abstraction, and a general acid in a proton donation to reconstitute the terminal hydroxyl group, respectively; Bacteroides thetaiotaomicron [Dong 2012]
- structures of two crystal forms at resolution 1.8 and 2.4 A. Tyr301 is the main catalytic residue; Bacteroides thetaiotaomicron [Ulaganathan 2017]

Cloning:
- expressed in Escherichia coli; Pedobacter heparinus [Babu 2010]
- expression in Escherichia coli; Pedobacter heparinus [Hu 2017]
- expression of maltose-binding protein fusion HepI, MBP-HepI, in Escherichia coli; Pedobacter heparinus [Chen 2011]
- expression of N-terminally His-tagged wild-type and mutant enzymes in Escherichia coli, recombinant wild-type enzyme shows a lower activity than the native one; Pedobacter heparinus [Pojasek 2000]
- His-tagged version expressed in Escherichia coli BL21(DE3); Bacteroides stercoris [Hyun 2010]

Purification:
- immobilized metal ion affinity chromatography; Bacteroides stercoris [Hyun 2010]
- recombinant His-tagged wild-type and mutants from Escherichia coli; Pedobacter heparinus [Pojasek 2000]
- recombinant maltose-binding protein fusion HepI, MBP-HepI, from Escherichia coli by affinity and anion exchange chromatography, followed by gel filtration to apparent homogeneity; Pedobacter heparinus [Chen 2011]

References:
[Hovingh 1970] Hovingh, P.; Linker, A. The enzymatic degradation of heparin and heparitin sulfate. 3. Purification of a heparitinase and a heparinase from flavobacteria (1970), J. Biol. Chem., 245, 6170-6175.
[Nader 1987] Nader, H.B.; Dietrich, C.P.; Bounassi, V.; Colburn, P. Heparin sequences in the heparan sulfate chains of an endothelial cell proteoglycan (1987), Proc. Natl. Acad. Sci. USA, 84, 3565-3569.
[Prinz 1980] Prinz, R.; Klein, U.; Sudhakaran, P.R.; Sinn, W.; Ullrich, K.; von Figura, K. Metabolism of sulfated glycosaminoglycans in rat hepatocytes. Synthesis of heparan sulfate and distribution into cellular and extracellular pools (1980), Biochim. Biophys. Acta, 630, 402-413.
[Nader H.B.; Porcionatto M.A.; Tersariol 1990] Nader H.B.; Porcionatto M.A.; Tersariol, L.S.; Pinhal, M.A.S.; Oliveira, F.W.; Moraes, C.T.; Dietrich, C.P. Purification and substrate specificity of heparitinase I and heparitinase II from Flavobacterium heparinum. Analyses of the heparin and heparan sulfate degradation products by 13C NMR spectroscopy (1990), J. Biol. Chem., 265, 16807-16813.
[Desai 1993] Desai, U.R.; Wang, H.W.; Linhardt, R.J. Specificity studies on the heparin lyases from Flavobacterium heparinum (1993), Biochemistry, 32, 8140-8145.
[Linhardt 1990] Linhardt, R.J.; Turnbull, J.E.; Wang, H.M.; Lofanathan, D.; Gallagher, J.T. Examination of the substrate specificity of heparin and heparan sulfate lyases (1990), Biochemistry, 29, 2611-2617.
[Yamada 1994] Yamada, S.; Sakamoto, K.; Tsuda, H.; Yoshida, K.; Sugahara, K.; Khoo, K.H.; Morris, H.R.; Dell, A. Structural studies on the tri- and tetrasaccharides isolated from porcine intestinal heparin and characterization of heparinase/heparitinases using them as substrates (1994), Glycobiology, 4, 69-78.
[Suhahara 1994] Suhahara, K.; Tohno-oka, R.; Yamada, S.; Khoo, K.H.; Morris, H.R.; Dell, A. Structural studies on the oligosaccharides isolated from bovine kidney heparan sulphate and characterization of bacterial heparitinases used as substrates (1994), Glycobiology, 4, 535-544.
[Graham 1995] Graham, L.D.; Mitchell, S.M.; Underwood, P.A. Inhibition of platelet heparitinase by phosphorothioate DNA oligonucleotides (1995), Biochem. Mol. Biol. Int., 37, 239-246.
[Brickman 1994] Brickman, M.C.; Gerhart, J.C. Heparitinase inhibition of mesoderm induction and gastrulation in Xenopus laevis embryos (1994), Dev. Biol., 164, 484-501.
[Pojasek 2000] Pojasek, K.; Shriver, Z.; Hu, Y.; Sasisekharan, R. Histidine 295 and histidine 510 are crucial for the enzymatic degradation of heparan sulfate by heparinase III (2000), Biochemistry, 39, 4012-4019.
[Chai 2004] Chai, W.; Leteux, C.; Westling, C.; Lindahl, U.; Feizi, T. Relative susceptibilities of the glucosamine-glucuronic acid and N-acetylglucosamine-glucuronic acid linkages to heparin lyase III (2004), Biochemistry, 43, 8590-8599.
[Wei 2005] Wei, Z.; Lyon, M.; Gallagher, J.T. Distinct substrate specificities of bacterial heparinases against N-unsubstituted glucosamine residues in heparan sulfate (2005), J. Biol. Chem., 280, 15742-15748.
[Rops 2007] Rops, A.L.; Jacobs, C.W.; Linssen, P.C.; Boezeman, J.B.; Lensen, J.F.; Wijnhoven, T.J.; van den Heuvel, L.P.; van Kuppevelt, T.H.; van der Vlag, J.; Berden, J.H. Heparan sulfate on activated glomerular endothelial cells and exogenous heparinoids influence the rolling and adhesion of leucocytes (2007), Nephrol. Dial. Transplant., 22, 1070-1077.
[Babu 2010] Babu, P.; Kuberan, B. Fluorescent-tagged heparan sulfate precursor oligosaccharides to probe the enzymatic action of heparitinase I (2010), Anal. Biochem., 396, 124-132.
[Hyun 2010] Hyun, Y.J.; Lee, J.H.; Kim, D.H. Cloning, overexpression, and characterization of recombinant heparinase III from Bacteroides stercoris HJ-15 (2010), Appl. Microbiol. Biotechnol., 86, 879-890.
[Raman 2010] Raman, K.; Kuberan, B. Differential effects of heparitinase I and heparitinase III on endothelial tube formation in vitro (2010), Biochem. Biophys. Res. Commun., 398, 191-193.
[Chen 2011] Chen, S.; Ye, F.; Chen, Y.; Chen, Y.; Zhao, H.; Yatsunami, R.; Nakamura, S.; Arisaka, F.; Xing, X.H. Biochemical analysis and kinetic modeling of the thermal inactivation of MBP-fused heparinase I: implications for a comprehensive thermostabilization strategy (2011), Biotechnol. Bioeng., 108, 1841-1851.
[Hashimoto 2014] Hashimoto, W.; Maruyama, Y.; Nakamichi, Y.; Mikami, B.; Murata, K. Crystal structure of Pedobacter heparinus heparin lyase Hep III with the active site in a deep cleft (2014), Biochemistry, 53, 777-786.
[Dong 2012] Dong, W.; Lu, W.; McKeehan, W.L.; Luo, Y.; Ye, S. Structural basis of heparan sulfate-specific degradation by heparinase III (2012), Protein Cell, 3, 950-961.
[Carnachan 2016] Carnachan, S.M.; Bell, T.J.; Sims, I.M.; Smith, R.A.A.; Nurcombe, V.; Cool, S.M.; Hinkley, S.F.R. Determining the extent of heparan sulfate depolymerisation following heparin lyase treatment (2016), Carbohydr. Polym., 152, 592-597 .
[Hu 2017] Hu, G.; Shao, M.; Gao, X.; Wang, F.; Liu, C. Probing cleavage promiscuity of heparinase III towards chemoenzymatically synthetic heparan sulfate oligosaccharides (2017), Carbohydr. Polym., 173, 276-285 .
[Gu 2017] Gu, Y.; Lu, M.; Wang, Z.; Wu, X.; Chen, Y. Expanding the catalytic promiscuity of heparinase III from Pedobacter heparinus (2017), Chemistry, 23, 2548-2551 .
[Ulaganathan 2017] Ulaganathan, T.; Shi, R.; Yao, D.; Gu, R.X.; Garron, M.L.; Cherney, M.; Tieleman, D.P.; Sterner, E.; Li, G.; Li, L.; Linhardt, R.J.; Cygler, M. Conformational flexibility of PL12 family heparinases structure and substrate specificity of heparinase III from Bacteroides thetaiotaomicron (BT4657) (2017), Glycobiology, 27, 176-187 .
[Gu 2018] Gu, Y.; Wu, X.; Liu, H.; Pan, Q.; Chen, Y. Photoswitchable heparinase III for enzymatic preparation of low molecular weight heparin (2018), Org. Lett., 20, 48-51 .